Relations of Homo sapiens 7alpha-hydroxy-5beta-cholestan-3-one in Recon X, through Pathway Commons
Pathway Commons derived these pairs by rule from the database's reactions. Any PMIDs belong to those reactions, and may not test the pair.

7alpha-hydroxy-5beta-cholestan-3-one is produced from 5beta-cholestane-3alpha,7alpha-diol [PMID 1554355, 1591235, 3459552]; 7alpha-hydroxycholest-4-en-3-one [PMID 7508385, 12543708].
7alpha-hydroxy-5beta-cholestan-3-one is used to produce 5beta-cholestane-3alpha,7alpha-diol [PMID 1554355, 1591235, 3459552, 11158055, 12543708].